1-tuberculosinyladenosine (cpd46453) in ModelSEED biochemistry

formula C30H46N5O4, charge 1, mass 540.724; SMILES C/C(=C\CN1C=[N+]=c2c(ncn2[C@@H]2O[C@H](CO)[C@@H](O)[C@H]2O)=C1N)CC[C@@]1(C)[C@@H]2CCCC(C)(C)C2=CC[C@@H]1C; InChIKey QPSHCYXDFVVWPO-WAHYGVONSA-O

Synonyms: 1-TbAd

MetaCyc CPD-23315

Formed in:
- H+ + Adenosine + Halima-5(6),13-dien-15-yl diphosphate => PPi + 1-tuberculosinyladenosine (rxn59402)
- H+ + N6-tuberculosinyladenosine => 1-tuberculosinyladenosine (rxn60513)